(S)-2-Aminobutanoate (cpd01573) in ModelSEED biochemistry

formula C4H9NO2, charge 0, mass 103.0; SMILES CC[C@H]([NH3+])C(=O)[O-]; InChIKey QWCKQJZIFLGMSD-VKHMYHEASA-N

Synonyms: (-)-2-aminobutyric acid; (2S)-2-aminobutanoate; (2S)-2-ammoniobutanoate; (2S)-2-ammoniobutyrate; (2S)-2-azaniumylbutanoate; (S)-2-Aminobutanoic acid; (S)-2-Aminobutyric acid; L-(+)-2-aminobutyric acid

KEGG C02356; MetaCyc CPD0-1942; ChEBI 74359

Formed in:
- H+ [outside] + (S)-2-Aminobutanoate [outside] <=> H+ [inside] + (S)-2-Aminobutanoate [inside] (rxn12629)
- 2-ethyl-L-serine <=> Formaldehyde + (S)-2-Aminobutanoate (rxn55620)
- 2-Oxobutyrate + L-Kynurenine => H2O + Kynurenate + (S)-2-Aminobutanoate (rxn56006)
- 2-Oxobutyrate + L-Kynurenine <=> 4-(2-Aminophenyl)-2,4-dioxobutanoate + (S)-2-Aminobutanoate (rxn56007)
- L-Cysteine + 2-Oxobutyrate <=> Mercaptopyruvate + (S)-2-Aminobutanoate (rxn56022)
- L-Tyrosine + 2-Oxobutyrate <=> p-hydroxyphenylpyruvate + (S)-2-Aminobutanoate (rxn56023)
- L-Glutamine + 2-Oxobutyrate <=> 2-Oxoglutaramate + (S)-2-Aminobutanoate (rxn56024)
- L-Methionine + 2-Oxobutyrate <=> 4-methylthio 2-oxobutyrate + (S)-2-Aminobutanoate (rxn56025)
- 2-Oxobutyrate + L-Histidine <=> (S)-2-Aminobutanoate + Imidazole pyruvate (rxn56026)
- L-Phenylalanine + 2-Oxobutyrate <=> Phenylpyruvate + (S)-2-Aminobutanoate (rxn56027)
- H+ + 2-Oxobutyrate + Aminated-Amine-Donors <=> (S)-2-Aminobutanoate + Deaminated-Amine-Donors (rxn59315)
Consumed in:
- H+ + (S)-2-Aminobutanoate + Decanoyl-CoA <=> CoA + CO2 + (S)-3-aminotridecan-4-one (rxn42772)
- H2O + NAD + (S)-2-Aminobutanoate <=> NADH + NH3 + H+ + 2-Oxobutyrate (rxn50636)
- 2-Oxoglutarate + (S)-2-Aminobutanoate <=> L-Glutamate + 2-Oxobutyrate (rxn56882)
- ATP + L-Glutamate + (S)-2-Aminobutanoate <=> ADP + Phosphate + H+ + gamma-L-glutamyl-(S)-2-aminobutanoate (rxn59584)